SoxR regulon
Cupriavidus taiwanensis, RegPrecise 3

Biological process: Superoxide stress response
Effector: Paraquat
Regulator family: MerR
Regulator locus tag: RALTA_B2083
Regulog: SoxR - Ralstonia
Regulator type: Transcription factor
Regulation mode: activator (repressor)
Size: 1 genes in 1 operons
Method: comparative genomics reconstruction; positions are relative to the first gene's start codon

Regulated operons:
Operon PF01042
  Site: ACCTTAACCTAACTTGAGGT at -151 (score 6.3)
  PF01042 (RALTA_B2082): Endoribonuclease L-PSP
